RHEA:75759: (9Z,11E)-octadecadienoate + H2O = 10-hydroxy-(11E)-octadecenoate

Left side:
- (9Z,11E)-octadecadienoate [9-cis,11-trans-octadecadienoate]: CHEBI:17539; formula C18H31O2, charge -1; SMILES CCCCCC/C=C/C=C\CCCCCCCC(=O)[O-]
- H2O [water]: CHEBI:15377; formula H2O, charge 0; SMILES O
Right side:
- 10-hydroxy-(11E)-octadecenoate [10-HOME(11E)(1−)]: CHEBI:194439; formula C18H33O3, charge -1; SMILES CCCCCC/C=C/C(O)CCCCCCCCC(=O)[O-]
Reaction SMILES (left to right): CCCCCC/C=C/C=C\CCCCCCCC(=O)[O-].[H]O[H]>>CCCCCC/C=C/C(O)CCCCCCCCC(=O)[O-]
Status: approved, chemically balanced.

Enzymes curated in Swiss-Prot (1 proteins, 1 organisms):
- Lactiplantibacillus plantarum (Lactobacillus plantarum): cla-hy, Linoleate hydratase (G9MAP1; physiological direction right-to-left; experimental; PMID:24127592)

Literature: PMID:24127592
